Escherichia coli serotype O:15 O antigen biosynthesis

Organisms with evidence: Bacillus subtilis subsp. subtilis str. 168, Escherichia coli str. K-12 substr. MG1655, Staphylococcus aureus, Bacillus spizizenii str. W23, Escherichia coli
Source: MetaCyc
The source copy stores no step order; order and directions below are inferred from shared metabolites.

Reactions in order:
1. UDP-N-acetyl-α-D-glucosamine + di-trans,octa-cis-undecaprenyl phosphate => N-acetyl-α-D-glucosaminyldiphospho-ditrans,octacis-undecaprenol + UMP (EC 2.7.8.33; GLCNACPTRANS-RXN)
   enzyme: UDP-N-acetylglucosamine—undecaprenyl-phosphate N-acetylglucosaminephosphotransferase [Bacillus subtilis], encoded by tagO (BSU35530); inhibited by a tunicamycin; located in plasma membrane (sensu Gram-positive Bacteria)
   enzyme: UDP-N-acetylglucosamine—undecaprenyl-phosphate N-acetylglucosaminephosphotransferase [Escherichia coli], encoded by rfe (b3784); cofactors: Mg2+; activated by CHAPS; inhibited by a tunicamycin; located in inner membrane (sensu Gram-negative Bacteria), cell wall (sensu Gram-negative Bacteria)
   enzyme: UDP-N-acetylglucosamine—undecaprenyl-phosphate N-acetylglucosaminephosphotransferase [Staphylococcus aureus], encoded by tarO (X5EH87); inhibited by a tunicamycin
   enzyme: undecaprenyl-phosphate N-acetylglucosaminyl 1-phosphate transferase [Bacillus subtilis], encoded by tarO (Q3V4K4); inhibited by a tunicamycin
   enzyme: UDP-N-acetylglucosamine—undecaprenyl-phosphate N-acetylglucosaminephosphotransferase, gene not recorded
   enzyme: UDP-N-acetylglucosamine-undecaprenyl-phosphate N-acetylglucosaminephosphotransferase [Escherichia coli], encoded by wecA
2. UDP-N-acetyl-β-L-fucosamine + N-acetyl-α-D-glucosaminyldiphospho-ditrans,octacis-undecaprenol => alpha-L-FucNAc-(1->3)-alpha-D-GlcNAc-PP-Und + UDP + H+ (EC 2.4.1.-; RXN-22070)
   enzyme: UDP-L-FucNAc:alpha-D-GlcNAc-PP-Und alpha-(1,3)-N-acetyl-L-fucosaminyltransferase, gene not recorded
3. UDP-α-D-galactose + alpha-L-FucNAc-(1->3)-alpha-D-GlcNAc-PP-Und => beta-D-Gal-(1->3)-alpha-L-FucNAc-(1->3)-alpha-D-GlcNAc-PP-undecaprenol + UDP + H+ (EC 2.4.1.-; RXN-22071)
   enzyme: UDP-galactose:alpha-L-FucNAc-(1,3)-alpha-D-GlcNAc-PP-undecaprenol beta-(1,3)-galactosyltransferase, gene not recorded
4. beta-D-Gal-(1->3)-alpha-L-FucNAc-(1->3)-alpha-D-GlcNAc-PP-undecaprenol + H+ [out] => beta-D-Gal-(1->3)-alpha-L-FucNAc-(1->3)-alpha-D-GlcNAc-PP-undecaprenol [out] + H+ (TRANS-RXN-442)
   enzyme: Escherichia coli O:15 antigen repeat unit flippase, gene not recorded
5. 2 beta-D-Gal-(1->3)-alpha-L-FucNAc-(1->3)-alpha-D-GlcNAc-PP-undecaprenol => Escherichia coli serotype O:15 O antigen + di-trans,octa-cis-undecaprenyl diphosphate + H+ (EC 2.4.99.-; RXN-22072)
   enzyme: Escherichia coli O:15 antigen polymerase, gene not recorded
   follows step 3

Genes (4): tagO, rfe, tarO, wecA

Identifier: PWY-8209
Pathway class: O-Antigen Biosynthesis
Expected taxonomic range: Gammaproteobacteria
